Equation: a long-chain fatty acid + hnu + H(+) = a long-chain alkane + CO2
Left side:
- a long-chain fatty acid [long-chain fatty acid anion]: CHEBI:57560; formula CO2R, charge -1; SMILES *C(=O)[O-]
- hnu [photon]: CHEBI:30212
- H(+) [hydron]: CHEBI:15378; formula H, charge 1; SMILES [H+]
Right side:
- a long-chain alkane [long-chain alkane]: CHEBI:83563; formula HR, charge 0; SMILES *[H]
- CO2 [carbon dioxide]: CHEBI:16526; formula CO2, charge 0; SMILES O=C=O
Reaction SMILES (left to right): *C(=O)[O-].[H+]>>*[H].O=C=O
Status: approved, chemically balanced.
General form of 4 reaction(s):
- hnu + hexadecanoate + H(+) = pentadecane + CO2 (RHEA:56060)
- hnu + octadecanoate + H(+) = heptadecane + CO2 (RHEA:77243)
- heptadecanoate + hnu + H(+) = hexadecane + CO2 (RHEA:77375)
- hnu + tetradecanoate + H(+) = tridecane + CO2 (RHEA:77379)

Enzymes curated in Swiss-Prot (2 proteins, 2 organisms):
- Chlamydomonas reinhardtii (Chlamydomonas smithii): FAP (A8JHB7; physiological direction left-to-right; experimental; PMID:28860382)
- Chlorella variabilis (Green alga): FAP (A0A248QE08; physiological direction left-to-right; experimental; PMID:28860382)

Literature: PMID:28860382

Enzyme classification: EC 4.1.1.106, fatty acid photodecarboxylase
Cross-references: MetaCyc RXN-19209; KEGG R11915
Rhea entry RHEA:18969.
